EC 3.2.1.4: cellulase (BRENDA) (part 45 of 49)
Reaction: endohydrolysis of (1->4)-beta-D-glucosidic linkages in cellulose, lichenin and cereal beta-D-glucans

Application (continued):
- biotechnology (recombination of the catalytic domains of three glycoside hydrolase family 48 bacterial cellulases (Cel48), i.e. Clostridium cellulolyticum CelF, Clostridium stercorarium CelY, and Clostridium thermocellum CelS, to create a diverse library of Cel48 enzymes with an average of 106 mutations from the closest native enzyme. The library is based on the Clostridium thermocellum CelS architecture, which consists of a 70-kDa catalytic domain connected to the organism's respective dockerin domain. Large variations in properties such as the functional temperature range, stability, and specific activity on crystalline cellulose are found. Functional status and stability are predictable from simple linear models of the sequence-property data. Recombined protein fragments contribute additively to these properties in a given chimera); Ruminiclostridium cellulolyticum [Smith 2012]
- degradation (Freeze-dried enzyme of Trichoderma reesei, even at higher enzyme concentration results in 60% reducing sugars yield (quantitatively) at 50°C. Glucose concentration in the hydrolysates from different fungi is in the decreasing order of Chaetomium thermophile > Trichoderma reesei > Sporotrichum thermophile > Aspergillus fumigatus > Torula thermophila > Humicola grisea > Malbranchea pulchella. At 60°C, thermostable enzymes hydrolyse kallar grass straw at a maximum rate for the initial 20 h); Trichoderma reesei [Latif 1994]
- degradation (Trichoderma reesei NRRL-6156 filter paper exocellulase and endocellulase hydrolysis of sugarcane bagasse, results in 224.0 and 229 gram of total reducing sugar per kilogram of dry bagasse at 43.4°C and a concentration of enzymatic extract of 18.6% in water and ultrasound baths, respectively. The yields obtained are comparable to commercial enzymes); Trichoderma reesei [Gasparotto 2015]
- degradation (a fungal consortium of Aspergillus nidulans, Mycothermus thermophilus, and Humicola sp. composts a mixture (1:1) of silica rich paddy straw and lignin rich soybean trash during summer period in North India, results in a product with C:N ratio 9.5:1, available phosphorus 0.042% and fungal biomass 6.512 mg of N-acetyl glucosamine/100 mg of compost. A C:N ratio of 10.2:1 and highest humus content of 3.3% is achieved with 1:1 mixture of paddy straw and soybean trash. The consortium shows showed high cellobiase, carboxymethyl cellulase, xylanase, and FPase activities); Aspergillus nidulans, Mycothermus thermophilus, Humicola sp. [Kumar 2008]
- degradation (a statistical optimization approach involving Plackett-Burman design and response surface methodology on submerged fermentation using cane molasses medium results in the production of 72410, 36420, 32420 and 5180 U/l of xylanase, endo-beta-1,4-glucanase, exo-beta-1,4-glucanase, and beta-glucosidase, respectively, i.e. more than fourfold improvements in production of xylanolytic and cellulolytic enzymes. Addition of microparticles engineers fungal morphology and enhances enzymes production. Maximum sugar yield of 578.12 and 421.79 mg/g substrate for waste tea cup and rice straw, respectively, are achieved after 24 h); Thermothelomyces thermophilus [Bala 2016]
- degradation (addition of Cel9K to a commercial enzyme set (Celluclast 1.5L + Novozym 188) increases the saccharification of the pretreated reed and rice straw powders by 30.4% and 15.9%, respectively); Paenibacillus sp. X4 [Lee 2018]
- degradation (addition of Eg5A to cellobiase (i.e. cellobiohydrolase and beta-glucosidase) results in a 53% increasing saccharification of NaOH-pretreated barley straw, and the glucose release is 47% higher than with cellobiase treatment alone); Phanerodontia chrysosporium [Huy 2016a]
- degradation (addition of isoform Eg5A to cellobiase (cellobiohydrolase and beta-glucosidase) results in a 53% increasing saccharification of NaOH-pretreated barley straw, whereas the glucose release is 47% higher than that cellobiase treatment alone); Phanerodontia chrysosporium [Huy 2016a]
- degradation (addition of recombinant Eg5A to cellobiase (cellobiohydrolase and beta-glucosidase) results in a 53% increase in saccharification of NaOH-pretreated barley straw, whereas the glucose release is 47% higher than with cellobiase treatment alone); Phanerodontia chrysosporium [Huy 2016b]
- degradation (after hydrolysis and fermentation of wheat straw a significant amount of active enzymes can be recovered by recycling the liquid phase. In the early stage of the process, enzyme adsorbs to the substrate, then gradually returning to the solution as the saccharification proceeds. The hydrolysis yield and enzyme recycling efficiency in consecutive recycling rounds can be increased by using high enzyme loadings and moderate temperatures. The amount of enzymes in the liquid phase increases with its thermostability and hydrolytic efficiency); Trichoderma reesei [Rodrigues 2014]
- degradation (bioethanol production by Aspergillus fumigatus JCF at optimised growth conditions and Saccharomyces cerevisiae for simultaneous saccharification and fermentation. Using cotton seed as the substrate, maximum bioethanol concentration of 6.7 g/l can be achieved); Aspergillus fumigatus [Cherian 2015]
- degradation (cellulase complex containing cellulolytic enzymes,endoglucanase CelE, EC 3.2.1.4, and beta-glucosidase BglA, EC 3.2.1.21, to completely degrade cellulose to glucose. The cellulases are displayed on the cell surface of Corynebacterium glutamicum by using themechanosensitive channel to anchor enzymes in the cytoplasmic membrane. The displayed cellulases complexes have a synergic effect on the direct conversion of biomass to reducing sugars leading to 3.1- to 6.0fold increase compared to the conversion by the secreted cellulases complexes. The displayed cellulases complexes increase the residual activities of cCelEand cBglA at 70°C from 28.3% and 24.3% in the secreted form to 65.1% and 82.8%, respectively); Acetivibrio thermocellus [Kim 2014]
- degradation (cellulase enzyme filtrate from Chaetomium thermophile saccharifies 5% kallar grass straw to 69% reducing sugars (quantitatively) at 50°C. Glucose concentration in the hydrolysates from different fungi is in the decreasing order of Chaetomium thermophile > Trichoderma reesei > Sporotrichum thermophile > Aspergillus fumigatus > Torula thermophila > Humicola grisea > Malbranchea pulchella. At 60°C, thermostable enzymes hydrolyse kallar grass straw at a maximum rate for the initial 20 h); Thermochaetoides thermophila [Latif 1994]
- degradation (cellulase is an industrially important enzyme for biomass saccharification at high temperature. beta-Glucan can be completely degraded to glucose at high temperature with a combination of the hyperthermophile Pyrococcus furiosus endocellulase (EGPf) and beta-glucosidase (BGLPf). beta-Glucans are polysaccharides of D-glucose monomers formed by beta(1->3),(1->4) mixed-linkage bonds. They occur most commonly as cellulose in plants, in the bran of cereal grains, the cell wall of baker's yeast, and in certain fungi, mushrooms, and bacteria); Pyrococcus furiosus [Kataoka 2014b]
- degradation (comparison of endoglucanases able to rapidly reduce the viscosity of 15% (w/w, dry matter) hydrothermally pretreated wheat straw. Based on temperature profiling studies, Thermoascus aurantiacus EGII/Cel5A is the most promising enzyme for biomass liquefaction); Thermoascus aurantiacus [Szijarto 2011]
- degradation (crude cellulase efficiently hydrolyzes office waste paper, algal pulp (Gracillaria verulosa), and biologically treated wheat straw at 60°C with sugar release of about 830 mg/ml, 285 mg/g, and 260 mg/g of the substrate, respectively); Thermoascus aurantiacus [Jain 2017]
- degradation (crude thermostable cellulases and xylanase hydrolyze phosphoric acid-swollen wheat straw, avicel and untreated xylan up to 74, 71 and 90 %, respectively); Thermoascus aurantiacus [Jain 2015b]
- degradation (during cultivation, consortium SV79 produces the maximum filter paper activity (FPase, 9.41 U/ml), carboxymethylcellulase activity (CMCase, 6.35 U/ml), and xylanase activity (4.28 U/ml) with sugarcane bagasse, spent mushroom substrate, and Sorbus anglica, respectively. The ethanol production using Miscanthus floridulus as substrate is up to 2.63 mM ethanol/g); uncultured bacterium [Zhao 2014]
- degradation (effect of nickel-cobaltite (NiCo2O4) nanoparticles on production and thermostability of the cellulase enzyme system. Maximum production of endoglucanase (211 IU/gds), beta-glucosidase (301 IU/gds), and xylanase (803 IU/gds) is achieved after 72 h without nanoparticles, while in the presence of 1 mM of nanoparticles, endoglucanase, beta-glucosidase, and xylanase activity increase by about 49, 53, and 19.8%, respectively, after 48 h of incubation. Crude enzyme is thermally stable for 7 h at 80°C in presence of nanoparticles, as against 4 h at the same temperature for control samples); Aspergillus fumigatus [Srivastava 2014]
- degradation (effects of microalgal biomass particle on the degree of enzymatic hydrolysis and bioethanol production by single enzyme hydrolysis (cellulase) and double enzyme hydrolysis (cellulase and cellobiase). The glucose yield from biomass in the smallest particle size range examined, i.e. 35 microm to 90 microm, is the highest, 134.73 mg glucose/g algae, while the yield from biomass in the larger particle size range from 295 microm to 425 microm is 75.45mg glucose/g algae. A similar trend is observed for bioethanol yield, with the highest yield of 0.47 g EtOH/g glucose obtained from biomass in the smallest particle size range); Trichoderma reesei [Harun 2014]
- degradation (enzyme extracts obtained from growing Acrophialophora nainiana on cellulose, dirty-cotton residue, sugarcane bagasse and banana stem can be used in the hydrolysis of sugarcane bagasse, untreated, pre-treated by steam explosion and pretreated by acid-catalysed steam explosion. The carbohydrase activity profile of the enzyme preparations varies significantly with the used carbon source. The highest enzyme activities, especially total cellulase (0.0132 IU) and xylanase (0.0774 IU) activities, are obtained with banana stem as the carbon source. On sugarcane bagasse, total cellulase activity on filter paper and pectinase activities are predominant. The exocellulase/endocellulase activity ratio (FPAsol/FPAinsol) of the cellulases produced varies between 1 and 4 depending on the substrate. The highest endocellulase activity (FPAinsol) content is obtained when grown on sugarcane bagasse); Acrophialophora nainiana [Silveira 2014]
- degradation (enzyme releases high amounts of reducing sugars from wheat bran and corn cobs, being a useful biocatalyst for producing bioethanol and fine chemicals from agroresidues); Thermothelomyces thermophilus [Phadtare 2017]
- degradation (hydrolysis of 2% carboxymethyl cellulose with purified enzyme at its optimum temperature and pH results in complete hydrolysis within 2 h yielding 18% cellotriose, 72% cellobiose and 10% glucose); Aspergillus niger [Rawat 2015]
- degradation (immobilization of enzyme on functionalized magnetic silica nanospheres using glutaraldehyde. Immobilized cellulase exhibits better resistance to high temperature and pH inactivation in comparison to free cellulase. Use of cross-linking agent leads to a greater amount of immobilized cellulase and better operational stability. The amount of immobilized cellulase with the cross-linking agent is 92 mg/g support. The activity of the immobilized cellulase is still 85.5% of the initial activity after 10 continuous uses); Talaromyces pinophilus [Zhang 2015a]
- degradation (mixtures of beta-xylosidase, xylanase, beta-glucosidase, and cellulase isolated from the metagenomic library of a long-term dry thermophilic methanogenic digester community retain high residual synergistic activities after incubation with cellulose, xylan, and steam-exploded corncob at 50°C for 72 h. About 55% dry weight of steam-exploded corncob is hydrolyzed to glucose and xylose by the synergistic action of the four enzymes at 50°C for 48 h); bacterium enrichment culture [Wang 2015]
- degradation (oligosaccharides with degree of polymerization 2-10 are formed by hydrolysis of beta-glucan. The recombinant enzyme preparations are fast and effective in decreasing the reduced viscosity of wholegrain barley extract than some commercial enzyme preparations); Talaromyces verruculosus [Merzlov 2015]
- degradation (preparation of functionalized magnetic nanospheres by co-condensation of tetraethylorthosilicate with aminosilanes 3-(2-aminoethylaminopropyl)-triethoxysilane (AEAPTES), 3-(2-aminoethy-laminopropyl)-trimethoxysilane (AEAPTMES) and 3-aminopropyltriethoxysilane (APTES) and use as supports for immobilization of cellulase. The magnetic nanospheres with core-shell morphologies exhibit higher capacity for cellulase immobilization than unfunctionalized magnetic nanospheres. AEAPTMES with methoxy groups is favored to be hydrolyzed and grafted on unfunctionalized magnetic nanospheres. AEAPTMES functionalized magnetic nanospheres with the highest zeta-potential (29 mV) exhibit 87% activity recovery, and the maximum amount of immobilized cellulase is112 mg/g support at concentration of initial cellulase of 8 mg/ml. Immobilized cellulase on AEAPTMES functionalized magnetic nanospheres has higher temperature stability and broader pH stability than other immobilized cellulases and free cellulase); Talaromyces pinophilus [Zhang 2014b]
- degradation (pretreatment method for lignocellulosic wheat straw to depolymerize lignin and expose the cellulose polymers to produce bioethanol. Wheat straw is pretreated with ligninolytic enzymes extract produced from Ganoderma lucidum under optimum solid state fermentation conditions. The pretreated biomass was further subjected to the enzymatic hydrolysis by crude unprocessed cellulases (beta-1,4-endoglucanase, 53.5 U/ml, beta-1,4-exoglucanase, 41.3 U/ml, beta-1,4-glucosidase, 46.8 U/ml, and xylanase 39 U/ml) produced by Trichoderma harzaianum. Under optimal conditions for enzymatic saccharification, 10% (w/v) of pretreated biomass is hydrolyzed completely and converted to 72.5 and 2.4 g/l of glucose and xylose, respectively); Trichoderma harzianum [Asgher 2014]
- degradation (replacement of carbohydrate-binding module by modules from enzymes with different specificities leads to enhanced activity that is affected by carbohydrate-binding module binding specificity, e.g. on ball-milled cellulose or avicel. The chimeric enzymes can efficiently degrade milled lignocellulosic materials, such as corn hulls); Acetivibrio thermocellus [Ichikawa 2016]
- degradation (saccharification of pretreated dry potato peels, carrot peels, composite waste mixture, orange peels, onion peels, banana peels, pineapple peels by crude enzyme extract from Aspergillus niger NS-2 results in cellulose conversion efficiencies of 9298%); Aspergillus niger [Bansal 2014]
- degradation (scale-up systems for cellulase production and enzymatic hydrolysis of pretreated rice straw at highsolid loadings and by Aspergillus terreus. In a horizontal rotary drum reactor at 50°C with 25 % (w/v) solid loading and 9 FPU/g substrate enzyme load up to 20 % highly concentrated fermentable sugars are obtained at 40 h with an increased saccharification efficiency of 76 % compared to laboratory findings (69.2 %). Nearly 79-84% of the cellulases and more than 90% of the sugars are recovered from the saccharification mixture); Aspergillus terreus [Narra 2016]
- degradation (the purified enzyme decreases the viscosity of carboxymethyl cellulose when assessed at 70-85°C and is capable of releasing reducing sugars from acid-pretreated straw at 70 and 75°C); Alicyclobacillus vulcanalis [Boyce 2015]
- degradation (under acidic conditions at 50°C, the enzyme is effective in digesting the green algae Ulva pertusa); Cryptopygus antarcticus [Song 2017]
- degradation (under simulated mashing conditions, addition of 60 U Egl5A reduces more viscosity (10.0 vs.7.6%) than 80 U of Ultraflo XL from Novozymes); Rasamsonia emersonii [Wang 2014]
- degradation (under simulated mashing conditions, addition of Cel7A (99 microg) reduces the mash viscosity by 9.1% and filtration time by 24.6%); Aspergillus fischeri [Liu 2015]
- degradation (use of amine-functionalized cobalt ferrite (AF-CoFe2O4) magnetic nanoparticles for immobilization of cellulase. Particles show a mean diameter of about 8 nm and remain distinct with no significant change in size after binding with cellulase. The immobilized cellulase has higher thermal stability than free cellulase and shows good reusability after recovery); Trichoderma reesei [Bohara 2016]
- degradation (use of lucerne fibre as a cellulase-recycling vehicle during bioconversion processes. Adsorption of cellulase complexes is minimal at the pH optimum, 5.0, for fibre conversion to soluble sugars. Lowering of incubation temperature to 3°C enhances adsorption of fungal cellulases. The adsorptive capacity can be improved about 30% by raising the pH above the hydrolysis optimum during the recycling phase); Trichoderma reesei [Stutzenberger 1987]
- degradation (use of lucerne fibre as a cellulase-recycling vehicle during bioconversion processes. Adsorption of cellulase complexes is minimal at the pH optimum, 6.2, for fibre conversion to soluble sugars. Lowering of incubation temperature to 3°C enhances adsorption of fungal cellulases. The adsorptive capacity can be improved about 30% by raising the pH above the hydrolysis optimum during the recycling phase); Thermomonospora curvata [Stutzenberger 1987]
- degradation (use of mutant T57N/E53D/S79P/T80E/V101I/S133R/N155E/G189S/F191V/T233V/G239E/V265T/D271Y/G293A7S309W/S318P and previously engineered highly active, thermostable variants of the fungal cellobiohydrolases Cel6A and Cel7A to hydrolyzes cellulose synergistically at an optimum temperature of 70°C over 60 h.The thermostable mixture produces three times as much total sugar as the best mixture of the wild type enzymes operating at their optimum temperature of 60°C); Trichoderma reesei [Trudeau 2014]
- degradation (use to release dye in neutral pH conditions from indigo-dyed cotton-containing fabric in biostoning applications); Melanocarpus albomyces [Miettinen-Oinonen 2004b]
- degradation (using enzymatic extract from M. thermophila JCP 1-4 to saccharify sugarcane bagasse pretreated with microwaves and glycerol, glucose and xylose yields obtained are 15.6% and 35.13% (2.2 g/l and 1.95 g/l), respectively); Thermothelomyces thermophilus [de Cassia Pereira 2015]
- degradation hydrolysis of pretreated Alfa fibers (Stipa tenacissima) by beta-D-glucosidase and xylanase, produced by a solid state fermentation process of wheat bran supplemented with lactose. The maximum saccharification yield of 83.23% is achieved under substrate concentration 3.7% (w/v), time 144 h and enzyme loading of 0.8 FPU, 15 U CMCase, 60 U beta-D-glucosidase and 125 U xylanase; Thermomyces dupontii [Mallek-Fakhfakh 2017]
- detergent (strong resistance to anionic surfactants and oxidizing agents, might be a usefull enzyme in detergent industry); Beltraniella portoricensis [Baba 2005]
- detergent (thermostability, pH-stability, good hydrolytic capability, and stability in the presence of detergents, surfactants, chelators and commercial proteases make this enzyme potentially useful in laundry detergents); Lysinibacillus sphaericus [Singh 2004]
- detergent (used commercially in laundry detergents); Bacillus sp. (in: Bacteria) [Shirai 2001]
- diagnostics (labeled Trichoderma reesei cellulase is useful as a marker for Acanthamoeba cyst wall cellulose in infected tissues); Trichoderma reesei [Derda 2009]
- energy production (the enzyme directly converts water hyacinth into glucose, indicating a potential application of water hyacinth for use in energy production); uncultured bacterium [Zhao 2021]
- environmental protection (cellulase producing haloarchael cells may be potentially utilized for the treatment of hypersaline waste water to remove cellulose); Haloarcula sp. [Ogan 2012]
- food industry (extraction of pectins from apple pomace with monoactive preparation of endoxylanase and endcellulase. Pectin extracted with endocellulase has 1.5fold lower molecular mass but contains significantly more galacturonic acid (70.5%) of a high degree of methylation (66.3%). The simultaneous application of both enzymaticpreparations results in their cooperation, leading to a decrease of both the extraction efficiency and the molecular mass of pectin. This pectin displays the highest galacturonic acid (74.7%) and rhamnose contents); Trichoderma viride [Wikiera 2016]
- food industry (the capacity of Cel8A to cleave 1,3-1,4-beta-glucans is significantly affected by the presence of the barley-based feed for broilers. Exogenous 1,3-1,4-beta-glucanases (EC 3.2.1.73) but not 1,4-beta-glucanases are obligatory enzymes to improve the nutritive value of barley-based diets for broilers. Enzyme is completely resistant to proteolytic inactivation after a 30 min incubation with pancreatic proteases); Acetivibrio thermocellus [Fernandes 2016]
- industry (STCE1 may be appropriate for laundry use); Staphylotrichum coccosporum [Koga 2008]
- industry (because of its ability to hydrolyze celluloses at high temperatures above 90°C, as well as its thermostability, the enzyme is expected to be an excellent tool for industrial hydrolysis of cellulose, particularly for biopolishing of cotton products); Pyrococcus horikoshii [Ando 2002]
- industry (due to its acidophilic (pH 3.5) and high temperature stability (up to 90°C), CSCMCase may be useful for industrial application such as animal feed industry and clarification of fruit juices); Cryptococcus sp. S-2 [Thongekkaew 2008]
- industry (economical analysis of cellulase production by solid-state fermentation in a pilot plant integrated to both a first and a second generation ethanol processes. Growth of Myceliophthora thermophila I-1D3b at 45°C during 96 h on sugarcane bagasse and wheat bran. shows that the process is economically attractive, due to its easy integration to the main process, and its revenue is up to four fold greater than electricity cogeneration); Thermothelomyces thermophilus [Mendes 2017]
- industry (endoglucanases from family GH45 are applied in formulation of detergents and in industrial pulp and paper processes); Gloeophyllum trabeum, Thermothelomyces thermophilus [Berto 2019]
- industry (enzyme Bc22Cel is a potential and useful candidate for industrial applications, such as the bioconversion of sugarcane bagasse to its derivatives); Bacillus sp. SR22 [Dos Santos 2018]
- industry (enzyme possesses high power of defibrillation of textile and laundry. Polypeptide can be exploited for mass production and application in local industries); Bacillus sp. (in: Bacteria) [Saleem 2008]
- industry (key cellulase for cellulosic material pretreatment in the industry by hydrolyzing long cellulose chains into short chains. When Cel-5A is applied to the switchgrass and coffee grounds, its color became lighter and the biomass is observed to loosen following hydrolyzation. The saccharification rate reaches 12% of the total weight of switchgrass in 20 h. Potential application of Cel-5A as an endocellulase in the pretreatment of biomass, for example, in the coffee grounds/waste, and related industries); Bacillus subtilis [Ma 2020]
- industry (potent enzyme for industrial bioprocesses, including the bio-polishing of cotton products, food processing and bioethanol production); Pyrococcus horikoshii [Kim 2008a]

References:
[Singh 2004] Singh, J.; Batra, N.; Sobti, R.C. Purification and characterisation of alkaline cellulase produced by a novel isolate, Bacillus sphaericus JS1 (2004), J. Ind. Microbiol. Biotechnol., 31, 51-56.
[Shirai 2001] Shirai, T.; Ishida, H.; Noda, J.; Yamane, T.; Ozaki, K.; Hakamada, Y.; Ito, S. Crystal structure of alkaline cellulase K: insight into the alkaline adaptation of an industrial enzyme (2001), J. Mol. Biol., 310, 1079-1087.
[Baba 2005] Baba, Y.; Shimonaka, A.; Koga, J.; Murashima, K.; Kubota, H.; Kono, T. Purification and characterization of a new endo-1,4-beta-D-glucanase from Beltraniella portoricensis (2005), Biosci. Biotechnol. Biochem., 69, 1198-1201.
[Kim 2008a] Kim, H.W.; Mino, K.; Ishikawa, K. Crystallization and preliminary X-ray analysis of endoglucanase from Pyrococcus horikoshii (2008), Acta Crystallogr. Sect. F, 64, 1169-1171.
[Koga 2008] Koga, J.; Baba, Y.; Shimonaka, A.; Nishimura, T.; Hanamura, S.; Kono, T. Purification and characterization of a new family 45 endoglucanase, STCE1, from Staphylotrichum coccosporum and its overproduction in Humicola insolens (2008), Appl. Environ. Microbiol., 74, 4210-4217.
[Thongekkaew 2008] Thongekkaew, J.; Ikeda, H.; Masaki, K.; Iefuji, H. An acidic and thermostable carboxymethyl cellulase from the yeast Cryptococcus sp. S-2: purification, characterization and improvement of its recombinant enzyme production by high cell-density fermentation of Pichia pastoris (2008), Protein Expr. Purif., 60, 140-146.
[Saleem 2008] Saleem, M.; Akhtar, M.S.; Yasmin, R.; Zahid, M.; Malik, N.N.; Afzal, M.; Rajoka, M.I. Production, purification and characterization of beta-1,4-endoglucanase from a novel bacterial strain CTP-09 of a Bacillus sp (2008), Protein Pept. Lett., 15, 402-410.
[Derda 2009] Derda, M.; Winiecka-Krusnell, J.; Linder, M.B.; Linder, E. Labeled Trichoderma reesei cellulase as a marker for Acanthamoeba cyst wall cellulose in infected tissues (2009), Appl. Environ. Microbiol., 75, 6827-6830.
[Ando 2002] Ando, S.; Ishida, H.; Kosugi, Y.; Ishikawa, K. Hyperthermostable endoglucanase from Pyrococcus horikoshii (2002), Appl. Environ. Microbiol., 68, 430-433.
[Ogan 2012] Ogan, A.; Danis, O.; Gozuacik, A.; Cakmar, E.; Birbir, M. Production of cellulase by immobilized whole cells of Haloarcula (2012), Prikl. Biokhim. Mikrobiol., 48, 490-493.
[Wang 2014] Wang, K.; Luo, H.; Bai, Y.; Shi, P.; Huang, H.; Xue, X.; Yao, B. A thermophilic endo-1,4-beta-glucanase from Talaromyces emersonii CBS394.64 with broad substrate specificity and great application potentials (2014), Appl. Microbiol. Biotechnol., 98, 7051-7060.
[Kataoka 2014b] Kataoka, M.; Ishikawa, K. Complete saccharification of beta-glucan using hyperthermophilic endocellulase and beta-glucosidase from Pyrococcus furiosus. (2014), Biosci. Biotechnol. Biochem., 78, 1537-1541.
[Rawat 2015] Rawat, R.; Kumar, S.; Chadha, B.S.; Kumar, D.; Oberoi, H.S. An acidothermophilic functionally active novel GH12 family endoglucanase from Aspergillus niger HO: purification, characterization and molecular interaction studies (2015), Antonie Van Leeuwenhoek, 107, 103-117.
[Bansal 2014] Bansal, N.; Janveja, C.; Tewari, R.; Soni, R.; Soni, S. Highly thermostable and pH-stable cellulases from Aspergillus niger NS-2: Properties and application for cellulose hydrolysis (2014), Appl. Biochem. Biotechnol., 172, 141-156.
[Srivastava 2014] Srivastava, N.; Rawat, R.; Sharma, R.; Oberoi, H.S.; Srivastava, M.; Singh, J. Effect of nickel-cobaltite nanoparticles on production and thermostability of cellulases from newly isolated thermotolerant Aspergillus fumigatus NS (class: Eurotiomycetes) (2014), Appl. Biochem. Biotechnol., 174, 1092-1103.
[Gasparotto 2015] Gasparotto, J.M.; Werle, L.B.; Foletto, E.L.; Kuhn, R.C.; Jahn, S.L.; Mazutti, M.A. Production of cellulolytic enzymes and application of crude enzymatic extract for saccharification of lignocellulosic biomass (2015), Appl. Biochem. Biotechnol., 175, 560-572.
[Boyce 2015] Boyce, A.; Walsh, G. Characterisation of a novel thermostable endoglucanase from Alicyclobacillus vulcanalis of potential application in bioethanol production (2015), Appl. Microbiol. Biotechnol., 99, 7515-7525.
[Silveira 2014] Silveira, M.H.L.; de Siqueira, F.G.; Rau, M.; da Silva, L.; Rios de Souza Moreira, L.; Ferreira-Filho, E.X.; Andreaus, J. Hydrolysis of sugarcane bagasse with enzyme preparations from Acrophialophora nainiana grown on different carbon sources (2014), Biocatal. Biotransform., 32, 53-63.
[Harun 2014] Harun, R.; Danquah, M.; Thiruvenkadam, S. Particulate size of microalgal biomass affects hydrolysate properties and bioethanol concentration (2014), BioMed Res. Int., 2014, 435631.
[Bala 2016] Bala, A.; Singh, B. Cost-effective production of biotechnologically important hydrolytic enzymes by Sporotrichum thermophile (2016), Bioprocess Biosyst. Eng., 39, 181-191.
[Rodrigues 2014] Rodrigues, A.C.; Felby, C.; Gama, M. Cellulase stability, adsorption/desorption profiles and recycling during successive cycles of hydrolysis and fermentation of wheat straw (2014), Biores. Technol., 156, 163-169.
[Trudeau 2014] Trudeau, D.L.; Lee, T.M.; Arnold, F.H. Engineered thermostable fungal cellulases exhibit efficient synergistic cellulose hydrolysis at elevated temperatures (2014), Biotechnol. Bioeng., 111, 2390-2397.
[Asgher 2014] Asgher, M.; Bashir, F.; Iqbal, H. A comprehensive ligninolytic pre-treatment approach from lignocellulose green biotechnology to produce bio-ethanol (2014), Chem. Eng. Res. Des., 92, 1571-1578.
[Kim 2014] Kim, S.J.; Hyeon, J.E.; Jeon, S.D.; Choi, G.W.; Han, S.O. Bi-functional cellulases complexes displayed on the cell surface of Corynebacterium glutamicum increase hydrolysis of lignocelluloses at elevated temperature (2014), Enzyme Microb. Technol., 66, 67-73.
[Smith 2012] Smith, M.A.; Rentmeister, A.; Snow, C.D.; Wu, T.; Farrow, M.F.; Mingardon, F.; Arnold, F.H. A diverse set of family 48 bacterial glycoside hydrolase cellulases created by structure-guided recombination (2012), FEBS J., 279, 4453-4465.
[Wang 2015] Wang, M.; Lai, G.L.; Nie, Y.; Geng, S.; Liu, L.; Zhu, B.; Shi, Z.; Wu, X.L. Synergistic function of four novel thermostable glycoside hydrolases from a long-term enriched thermophilic methanogenic digester (2015), Front. Microbiol., 6, 509.
[Cherian 2015] Cherian, E.; Kalpana, R.; Jayalakshmi, E. Producton of cellulase by Aspergillus fumigatus JCF using agro-based cellulosic waste and its usage in bioethanol synthesis (2015), Int. J. Energy Technol. Policy, 11, 294-302.
[Huy 2016a] Huy, N.D.1; Nguyen, C.L.; Park, H.S.; Loc, N.H.; Choi, M.S.; Kim, D.H.; Seo, J.W.; Park, S.M. Characterization of a novel manganese dependent endoglucanase belongs in GH family 5 from Phanerochaete chrysosporium (2016), J. Biosci. Bioeng., 121, 154-159.
[Zhang 2014b] Zhang, W.; Qiu, J.; Feng, H.; Zang, L.; Sakai, E. Increase in stability of cellulase immobilized on functionalized magnetic nanospheres (2014), J. Magnet. Magnet. Mat., 375, 117-123.
[Zhao 2014] Zhao, C.; Deng, Y.; Wang, X.; Li, Q.; Huang, Y.; Liu, B. Identification and characterization of an anaerobic ethanol-producing cellulolytic bacterial consortium from Great Basin hot springs with agricultural residues and energy crops (2014), J. Microbiol. Biotechnol., 24, 1280-1290.
[Bohara 2016] Bohara, R.; Thorat, N.; Pawar, S. Immobilization of cellulase on functionalized cobalt ferrite nanoparticles (2016), Korean J. Chem. Engin., 33, 216-222.
[Zhang 2015a] Zhang, W.; Qiu, J.; Zang, L.; Sakai, E.; Feng, H. Preparation of functionalized magnetic silica nanospheres for the cellulase immobilization (2015), Nano, 10, 1550013.
[Liu 2015] Liu, Y.; Dun, B.; Shi, P.; Ma, R.; Luo, H.; Bai, Y.; Xie, X.; Yao, B. A novel GH7 endo-beta-1,4-glucanase from Neosartorya fischeri P1 with good thermostability, broad substrate specificity and potential application in the brewing industry (2015), PLoS ONE, 10, e0137485.
[Jain 2017] Jain, K.K.; Kumar, S.; Deswal, D.; Kuhad, R.C. Improved production of thermostable cellulase from Thermoascus aurantiacus RCKK by fermentation bioprocessing and its application in the hydrolysis of office waste paper, algal pulp, and biologically treated wheat straw (2017), Appl. Biochem. Biotechnol., 181, 784-800 .
[Merzlov 2015] Merzlov, D.A.; Zorov, I.N.; Dotsenko, G.S.; Denisenko, Y.A.; Rozhkova, A.M.; Satrutdinov, A.D.; Rubtsova, E.A.; Kondratieva, E.G.; Sinitsyn, A.P. Properties of enzyme preparations and homogeneous enzymes - endoglucanases EG2 Penicillium verruculosum and LAM Myceliophthora thermophila (2015), Biochemistry (Moscow), 80, 473-482 .
[Kumar 2008] Kumar, A.; Gaind, S.; Nain, L. Evaluation of thermophilic fungal consortium for paddy straw composting (2008), Biodegradation, 19, 395-402 .
[Jain 2015b] Jain, K.K.; Bhanja Dey, T.; Kumar, S.; Kuhad, R.C. Production of thermostable hydrolases (cellulases and xylanase) from Thermoascus aurantiacus RCKK a potential fungus (2015), Bioprocess Biosyst. Eng., 38, 787-796 .
[Narra 2016] Narra, M.; Balasubramanian, V.; James, J. Enhanced enzymatic hydrolysis of mild alkali pre-treated rice straw at high-solid loadings using in-house cellulases in a bench scale system (2016), Bioprocess Biosyst. Eng., 39, 993-1003 .
[Latif 1994] Latif, F.; Ibrahim Rajoka, M.; Malik, K. Saccharification of Leptochloa fusca (kallar grass straw) using thermostable cellulases (1994), Biores. Technol., 50, 107-111 .
[Szijarto 2011] Szijarto, N.; Horan, E.; Zhang, J.; Puranen, T.; Siika-Aho, M.; Viikari, L. Thermostable endoglucanases in the liquefaction of hydrothermally pretreated wheat straw (2011), Biotechnol. Biofuels, 4, 002 .
[Miettinen-Oinonen 2004b] Miettinen-Oinonen, A.; Londesborough, J.; Joutsjoki, V.; Lantto, R.; Vehmaanpera, J. Three cellulases from Melanocarpus albomyces for textile treatment at neutral pH (2004), Enzyme Microb. Technol., 34, 332-341 .
[Mallek-Fakhfakh 2017] Mallek-Fakhfakh, H.; Fakhfakh, J.; Walha, K.; Hassairi, H.; Gargouri, A.; Belghith, H. Enzymatic hydrolysis of pretreated Alfa fibers (Stipa tenacissima) using beta-D-glucosidase and xylanase of Talaromyces thermophilus from solid-state fermentation (2017), Int. J. Biol. Macromol., 103, 543-553 .
[de Cassia Pereira 2015] de Cassia Pereira, J.; Paganini Marques, N.; Rodrigues, A.; Brito de Oliveira, T.; Boscolo, M.; da Silva, R.; Gomes, E.; Bocchini Martins, D.A. Thermophilic fungi as new sources for production of cellulases and xylanases with potential use in sugarcane bagasse saccharification (2015), J. Appl. Microbiol., 118, 928-939 .
[Huy 2016b] Huy, N.D.; Nguyen, C.L.; Park, H.S.; Loc, N.H.; Choi, M.S.; Kim, D.H.; Seo, J.W.; Park, S.M. Characterization of a novel manganese dependent endoglucanase belongs in GH family 5 from Phanerochaete chrysosporium (2016), J. Biosci. Bioeng., 121, 154-159 .
[Stutzenberger 1987] Stutzenberger, F. pH-dependent adsorption of cellulases to protein-extracted lucerne fibres (1987), Lett. Appl. Microbiol., 4, 47-50 .
[Mendes 2017] Mendes, F.; Ibraim Pires Atala, D.; Thomeo, J. Is cellulase production by solid-state fermentation economically attractive for the second generation ethanol production? (2017), Renewable Energy, 114, 525-533 .
[Fernandes 2016] Fernandes, V.; Costa, M.; Ribeiro, T.; Serrano, L.; Cardoso, V.; Santos, H.; Lordelo, M.; Ferreira, L.; Fontes, C. 1,3-1,4-beta-Glucanases and not 1,4-beta-glucanases improve the nutritive value of barley-based diets for broilers (2016), Anim. Feed Sci. Technol., 211, 153-163 .
[Ichikawa 2016] Ichikawa, S.; Yoshida, M.; Karita, S.; Kondo, M.; Goto, M. Carbohydrate-binding modules influence substrate specificity of an endoglucanase from Clostridium thermocellum (2016), Biosci. Biotechnol. Biochem., 80, 188-192 .
[Wikiera 2016] Wikiera, A.; Mika, M.; Starzynska-Janiszewska, A.; Stodolak, B. Endo-xylanase and endo-cellulase-assisted extraction of pectin from apple pomace (2016), Carbohydr. Polym., 142, 199-205 .
[Phadtare 2017] Phadtare, P.; Joshi, S.; Satyanarayana, T. Recombinant thermo-alkali-stable endoglucanase of Myceliopthora thermophila BJA (rMt-egl) Biochemical characteristics and applicability in enzymatic saccharification of agro-residues (2017), Int. J. Biol. Macromol., 104, 107-116 .
[Song 2017] Song, J.M.; Hong, S.K.; An, Y.J.; Kang, M.H.; Hong, K.H.; Lee, Y.H.; Cha, S.S. Genetic and structural characterization of a thermo-tolerant, cold-active, and acidic endo-beta-1,4-glucanase from Antarctic springtail, Cryptopygus antarcticus (2017), J. Agric. Food Chem., 65, 1630-1640 .
[Lee 2018] Lee, J.P.; Kim, Y.A.; Kim, S.K.; Kim, H. Characterization of a multimodular endo-beta-1,4-glucanase (Cel9K) from Paenibacillus sp. X4 with a potential additive for saccharification (2018), J. Microbiol. Biotechnol., 28, 588-596 .
[Berto 2019] Berto, G.L.; Velasco, J.; Tasso Cabos Ribeiro, C.; Zanphorlin, L.M.; Noronha Domingues, M.; Tyago Murakami, M.; Polikarpov, I.; de Oliveira, L.C.; Ferraz, A.; Segato, F. Functional characterization and comparative analysis of two heterologous endoglucanases from diverging subfamilies of glycosyl hydrolase family 45 (2019), Enzyme Microb. Technol., 120, 23-35 .
[Dos Santos 2018] Dos Santos, Y.Q.; de Veras, B.O.; de Franca, A.F.J.; Gorlach-Lira, K.; Velasques, J.; Migliolo, L.; Dos Santos, E.A. A new salt-tolerant thermostable cellulase from a marine Bacillus sp. strain (2018), J. Microbiol. Biotechnol., 28, 1078-1085 .
[Ma 2020] Ma, L.; Aizhan, R.; Wang, X.; Yi, Y.; Shan, Y.; Liu, B.; Zhou, Y.; Lue, X. Cloning and characterization of low-temperature adapted GH5-CBM3 endo-cellulase from Bacillus subtilis 1AJ3 and their application in the saccharification of switchgrass and coffee grounds (2020), AMB Express, 10, 42.
[Zhao 2021] Zhao, X.; Liu, L.; Deng, Z.; Liu, S.; Yun, J.; Xiao, X.; Li, H. Screening, cloning, enzymatic properties of a novel thermostable cellulase enzyme, and its potential application on water hyacinth utilization (2021), Int. Microbiol., 24, 337-349.